SynGO synapse annotation of Alk
Organism: Drosophila melanogaster
Type: Gene Ontology causal activity model
Rationale: Alk is postsynaptically localized at both subclasses of type I boutons. These are characterized by extensive postsynaptic subsynaptic reticulum (SSR; (Atwood, Govind et al. 1993; Jia, Gorczyca et al. 1993)), which harbors the postsynaptic scaffold Discs Large (Dlg) (Lahey, Gorczyca et al. 1994) and glutamate receptors (GluRs) (Fig. 1B,E).. Experimental description: M&M Drosophila Stocks:The jebko5644 and alk1null mutations have been fully described by us and others (Loren et al., 2001; Weiss et al.,2001), and were analyzed in our recent study (Rohrboughand Broadie, 2011).
Gene products: Alk

Annotated activities:
1. activity of Alk [PMID 22949158]
   occurs in: postsynapse (part of neuromuscular junction) [PMID 22949158]